IMP Biosynthesis in Streptomyces albus J1074
Subsystem of Salb-GEM, a genome-scale metabolic model of Streptomyces albus J1074. It holds 1 reaction and 2 genes.
The model file names no subsystems; reactions are grouped by the subsystem or pathway that their identifiers have in BiGG, VMH, KEGG or MetaCyc, so a group may be only a fragment of its pathway.

1. phosphoribosylaminoimidazole carboxylase, EC 4.1.1.21
   5-amino-1-(5-phospho-D-ribosyl)imidazole + CO2 <=> 5-amino-1-(5-phospho-D-ribosyl)imidazole-4-carboxylate + H+  (cytoplasm)
   Genes: XNR_1959 and XNR_1960
   Note: Included by getModelFromHomology